Relations of Homo sapiens TPM3P9 in Comparative Toxicogenomics Database, through Pathway Commons
This database curates links between chemicals and genes. Its gene-to-gene pairs are inferred by rule, often only because both genes are linked to the same chemical, so the cited papers may not show a direct effect.

TPM3P9 has its state changed by ABCC1 [PMID 12018890, 23052202, 26598702]; AQP9 [PMID 15336539, 16968895, 19100828, 23563754, 25953102, 26598702]; CSF3 [PMID 22940758, 26598702]; SLC2A1 [PMID 17064664, 26598702].
TPM3P9 is affected by Arsenic Trioxide [PMID 26598702]; benzo[a]pyrene [PMID 27901495]; bisphenol A [PMID 33670352]; leflunomide [PMID 28988120]; sunitinib [PMID 31533062]; triclosan [PMID 30510588].